Organism: Caenorhabditis elegans

Receptors in cell-cell communication lists:
1. wrk-1: listed by Armingol 2022; Cell migration; membrane-bound; Contactin (IgCAM) to Ephrin co-receptor (IgCAM); literature supported

Ligand: rig-6
Protein name: Contactin rig-6